Reaction: 7-carboxy-3-hydroxyheptanoyl-coa = trans-7-carboxyhept-2-enoyl-coa + H2O
Not balanced or not checked.
Compounds:
- 7-carboxy-3-hydroxyheptanoyl-coa (MNXM10413; seedM:cpd16650)
- trans-7-carboxyhept-2-enoyl-coa (MNXM13095; seedM:cpd16649)
- H2O (WATER; mnx:WATER), H2O, charge 0, SMILES [H]O[H]

The same reaction in each source database:
- ModelSEED: H2O + trans-7-carboxyhept-2-enoyl-coa = 7-carboxy-3-hydroxyheptanoyl-coa

Names: dicarboxylate enoyl-coa hydratase (c8:0); C8:0-CARBOXY2ENOYLCOA-HYDRATASE-RXN

Source identifiers: ModelSEED rxn12258
MetaNetX MNXR136845
